# N-Acylneuraminate 9-phosphate
KEGG compound C01200

Properties:
* Formula: C10H17NO12PR

Reactions:
* N-Acylneuraminate 9-phosphate + H2O <=> N-Acylneuraminate + Orthophosphate (R02597, EC 3.1.3.29)
* N-Acylneuraminate 9-phosphate + Orthophosphate <=> N-Acyl-D-mannosamine 6-phosphate + Phosphoenolpyruvate + H2O (R02769, EC 2.5.1.57)

Cross-references:
* PubChem: 4425
* ChEBI: 15840
